Pathway figure: Putative biosynthetic pathways of the major secondary metabolites in FF
Paper: Comparison of Fruits of Forsythia suspensa at Two Different Maturation Stages by NMR-Based Metabolomics. Jinping Jia, et al. Molecules. 2015 Jun;20(6):10065-10081. PMC6272181, Figure 4

Caption: Putative biosynthetic pathways of the major secondary metabolites in FF. The shikimate pathway provides a route to tyrosine and phenylalanine (A); Tyrosine and phenylalanine are starting points in the biosynthesis of several major secondary metabolites in FF (B). Enzyme names are abbreviated as follows: CM, chorismate mutase; PDH, prephenate dehydratase; PAT, prephenate aminotransferase; AAT, aromatic aminotransferase; PTG, pretyrosine dehydrogenase; TyrDC, tyrosine decarboxylase; MAO, monoamine oxidase; UGTs, UDP-glycosyltransferases; TH, tyrosine hydroxylase; TAL, tyrosine ammonia lyase; PAL, phenylalanine ammonia lyase; C4H, pretycinnamate-4-hydroxylase; 4CL, 4-coumarate: coenzyme A ligase; C3H, coumarate 3-hydroxylase; COMT, caffeic acid O-methyltransferase; CCR, cinnamoyl-CoA reductase; CAD, cinnamyl alcohol dehydrogenase.
